3,4-dimethylbenzaldehyde
Homo sapiens, Comparative Toxicogenomics Database, MeSH C476925

Interactions in context:
- 3,4-dimethylbenzaldehyde binds to and results in decreased activity of NR3C1 protein (PMID 27633901)
- 3,4-dimethylbenzaldehyde binds to and results in decreased activity of PPARG protein (PMID 27633901)
- 3,4-dimethylbenzaldehyde binds to and results in decreased activity of THRB protein (PMID 27633901)
